Organism: Escherichia coli O45:K1 (strain S88 / ExPEC)

Sub-pathway: dTMP from thymine
Step 1 of 2: Thymidine phosphorylase, gene deoA (ECS88_5063), UniProt B7MNI9, EC 2.4.2.4
  thymidine + phosphate = 2-deoxy-alpha-D-ribose 1-phosphate + thymine [RHEA:16037]
  Evidence for the pathway: by sequence model

Pathway: dTMP biosynthesis via salvage pathway (pyrimidine metabolism) in Escherichia coli O45:K1 (strain S88 / ExPEC).
